Organism: Mus musculus
Source: PhosphoSitePlus regulatory sites

Modified sites with a known effect (1):
- S43 phosphorylation: VKRIREEsGARINIS | domain KH_1 | process: translation, altered | protein binding: EEF1A1 (disrupted) | PMID 20154680; 21329880

Protein: Pcbp1 (poly(rC) binding protein 1)
Protein type: RNA splicing; RNA-binding; Translation
UniProt: P60335
